Organism: Macaca fascicularis (Crab-eating macaque) (Cynomolgus monkey)

Member: Long-chain specific acyl-CoA dehydrogenase, mitochondrial, gene ACADL, UniProt Q60HI0, EC 1.3.8.8, 1.3.8.7
  a long-chain 2,3-saturated fatty acyl-CoA + oxidized [electron-transfer flavoprotein] + H(+) => a long-chain (2E)-enoyl-CoA + reduced [electron-transfer flavoprotein] [RHEA:17721]
  a medium-chain 2,3-saturated fatty acyl-CoA + oxidized [electron-transfer flavoprotein] + H(+) => a medium-chain (2E)-enoyl-CoA + reduced [electron-transfer flavoprotein] [RHEA:14477]
  docosanoyl-CoA + oxidized [electron-transfer flavoprotein] + H(+) => (2E)-docosenoyl-CoA + reduced [electron-transfer flavoprotein] [RHEA:47228]
  eicosanoyl-CoA + oxidized [electron-transfer flavoprotein] + H(+) => (2E)-eicosenoyl-CoA + reduced [electron-transfer flavoprotein] [RHEA:47236]
  octadecanoyl-CoA + oxidized [electron-transfer flavoprotein] + H(+) => (2E)-octadecenoyl-CoA + reduced [electron-transfer flavoprotein] [RHEA:47240]
  oxidized [electron-transfer flavoprotein] + hexadecanoyl-CoA + H(+) => (2E)-hexadecenoyl-CoA + reduced [electron-transfer flavoprotein] [RHEA:43448]
  tetradecanoyl-CoA + oxidized [electron-transfer flavoprotein] + H(+) => (2E)-tetradecenoyl-CoA + reduced [electron-transfer flavoprotein] [RHEA:47316]
  dodecanoyl-CoA + oxidized [electron-transfer flavoprotein] + H(+) => (2E)-dodecenoyl-CoA + reduced [electron-transfer flavoprotein] [RHEA:47296]
  decanoyl-CoA + oxidized [electron-transfer flavoprotein] + H(+) => (2E)-decenoyl-CoA + reduced [electron-transfer flavoprotein] [RHEA:48176]
  octanoyl-CoA + oxidized [electron-transfer flavoprotein] + H(+) => (2E)-octenoyl-CoA + reduced [electron-transfer flavoprotein] [RHEA:48180]
  hexanoyl-CoA + oxidized [electron-transfer flavoprotein] + H(+) => (2E)-hexenoyl-CoA + reduced [electron-transfer flavoprotein] [RHEA:43464]
  (5E)-tetradecenoyl-CoA + oxidized [electron-transfer flavoprotein] + H(+) => (2E,5E)-tetradecadienoyl-CoA + reduced [electron-transfer flavoprotein] [RHEA:49828]
  (11Z)-octadecenoyl-CoA + oxidized [electron-transfer flavoprotein] + H(+) => (2E,11Z)-octadecadienoyl-CoA + reduced [electron-transfer flavoprotein] [RHEA:83023]
  (9Z)-hexadecenoyl-CoA + oxidized [electron-transfer flavoprotein] + H(+) => (2E,9Z)-hexadecadienoyl-CoA + reduced [electron-transfer flavoprotein] [RHEA:47304]
  (7Z)-tetradecenoyl-CoA + oxidized [electron-transfer flavoprotein] + H(+) => (2E,7Z)-tetradecadienoyl-CoA + reduced [electron-transfer flavoprotein] [RHEA:82939]
  (5Z)-dodecenoyl-CoA + oxidized [electron-transfer flavoprotein] + H(+) => (2E,5Z)-dodecadienoyl-CoA + reduced [electron-transfer flavoprotein] [RHEA:82951]
  (13Z)-docosenoyl-CoA + oxidized [electron-transfer flavoprotein] + H(+) => (2E,13Z)-docosadienoyl-CoA + reduced [electron-transfer flavoprotein] [RHEA:83051]
  (11Z)-eicosenoyl-CoA + oxidized [electron-transfer flavoprotein] + H(+) => (2E,11Z)-eicosadienoyl-CoA + reduced [electron-transfer flavoprotein] [RHEA:83055]
  oxidized [electron-transfer flavoprotein] + (9Z)-octadecenoyl-CoA + H(+) => (2E,9Z)-octadecadienoyl-CoA + reduced [electron-transfer flavoprotein] [RHEA:47300]
  (7Z)-hexadecenoyl-CoA + oxidized [electron-transfer flavoprotein] + H(+) => (2E,7Z)-hexadecadienoyl-CoA + reduced [electron-transfer flavoprotein] [RHEA:47432]
  (5Z)-tetradecenoyl-CoA + oxidized [electron-transfer flavoprotein] + H(+) => (2E,5Z)-tetradecadienoyl-CoA + reduced [electron-transfer flavoprotein] [RHEA:47448]
  (6Z)-hexadecenoyl-CoA + oxidized [electron-transfer flavoprotein] + H(+) => (2E,6Z)-hexadecadienoyl-CoA + reduced [electron-transfer flavoprotein] [RHEA:83155]
  (4Z)-tetradecenoyl-CoA + oxidized [electron-transfer flavoprotein] + H(+) => (2E,4Z)-tetradecadienoyl-CoA + reduced [electron-transfer flavoprotein] [RHEA:83159]
  (6Z)-octadecenoyl-CoA + oxidized [electron-transfer flavoprotein] + H(+) => (2E,6Z)-octadecadienoyl-CoA + reduced [electron-transfer flavoprotein] [RHEA:83207]
  (4Z)-hexadecenoyl-CoA + oxidized [electron-transfer flavoprotein] + H(+) => (2E,4Z)-hexadecadienoyl-CoA + reduced [electron-transfer flavoprotein] [RHEA:83223]
  (11Z)-docosenoyl-CoA(4-) + oxidized [electron-transfer flavoprotein] + H(+) => (2E,11Z)-docosadienoyl-CoA + reduced [electron-transfer flavoprotein] [RHEA:83291]
  (9Z)-eicosenoyl-CoA + oxidized [electron-transfer flavoprotein] + H(+) => (2E,9Z)-eicosadienoyl-CoA + reduced [electron-transfer flavoprotein] [RHEA:83335]
  (7Z)-octadecenoyl-CoA + oxidized [electron-transfer flavoprotein] + H(+) => (2E,7Z)-octadecadienoyl-CoA + reduced [electron-transfer flavoprotein] [RHEA:83371]
  (5Z)-hexadecenoyl-CoA + oxidized [electron-transfer flavoprotein] + H(+) => (2E,5Z)-hexadecadienoyl-CoA + reduced [electron-transfer flavoprotein] [RHEA:83387]
  (9Z,12Z)-octadecadienoyl-CoA + oxidized [electron-transfer flavoprotein] + H(+) => (2E,9Z,12Z)-octadecatrienoyl-CoA + reduced [electron-transfer flavoprotein] [RHEA:48188]
  (7Z,10Z)-hexadecadienoyl-CoA + oxidized [electron-transfer flavoprotein] + H(+) => (2E,7Z,10Z)-hexadecatrienoyl-CoA + reduced [electron-transfer flavoprotein] [RHEA:84463]
  (5Z,8Z)-tetradecadienoyl-CoA + oxidized [electron-transfer flavoprotein] + H(+) => (2E,5Z,8Z)-tetradecatrienoyl-CoA + reduced [electron-transfer flavoprotein] [RHEA:84467]
  (6Z)-dodecenoyl-CoA + oxidized [electron-transfer flavoprotein] + H(+) => (2E,6Z)-dodecadienoyl-CoA + reduced [electron-transfer flavoprotein] [RHEA:84471]
  (4Z)-decenoyl-CoA(4-) + oxidized [electron-transfer flavoprotein] + H(+) => (2E,4Z)-decadienoyl-CoA + reduced [electron-transfer flavoprotein] [RHEA:84475]
  (9Z,12Z,15Z)-octadecatrienoyl-CoA + oxidized [electron-transfer flavoprotein] + H(+) => (2E,9Z,12Z,15Z)-octadecatetraenoyl-CoA + reduced [electron-transfer flavoprotein] [RHEA:84595]
  (7Z,10Z,13Z)-hexadecatrienoyl-CoA + oxidized [electron-transfer flavoprotein] + H(+) => (2E,7Z,10Z,13Z)-hexadecatetraenoyl-CoA + reduced [electron-transfer flavoprotein] [RHEA:84599]
  (5Z,8Z,11Z)-tetradecatrienoyl-CoA + oxidized [electron-transfer flavoprotein] + H(+) => (2E,5Z,8Z,11Z)-tetradecatetraenoyl-CoA + reduced [electron-transfer flavoprotein] [RHEA:84603]
  (6Z,9Z)-dodecadienoyl-CoA + oxidized [electron-transfer flavoprotein] + H(+) => (2E,6Z,9Z)-dodecatrienoyl-CoA + reduced [electron-transfer flavoprotein] [RHEA:84607]
  (4Z,7Z)-decadienoyl-CoA + oxidized [electron-transfer flavoprotein] + H(+) => (2E,4Z,7Z)-decatrienoyl-CoA + reduced [electron-transfer flavoprotein] [RHEA:84611]
  (6Z,9Z,12Z)-octadecatrienoyl-CoA + oxidized [electron-transfer flavoprotein] + H(+) => (2E,6Z,9Z,12Z)-octadecatetraenoyl-CoA + reduced [electron-transfer flavoprotein] [RHEA:84619]
  (4Z,7Z,10Z)-hexadecatrienoyl-CoA + oxidized [electron-transfer flavoprotein] + H(+) => (2E,4Z,7Z,10Z)-hexadecatetraenoyl-CoA + reduced [electron-transfer flavoprotein] [RHEA:84623]
  (6Z,9Z,12Z,15Z)-octadecatetraenoyl-CoA + oxidized [electron-transfer flavoprotein] + H(+) => (2E,6Z,9Z,12Z,15Z)-octadecapentaenoyl-CoA + reduced [electron-transfer flavoprotein] [RHEA:85107]
  (4Z,7Z,10Z,13Z)-hexadecatetraenoyl-CoA + oxidized [electron-transfer flavoprotein] + H(+) => (2E,4Z,7Z,10Z,13Z)-hexadecapentaenoyl-CoA + reduced [electron-transfer flavoprotein] [RHEA:85123]
  Cofactors: FAD
  Location: Mitochondrion matrix
  Evidence for the pathway: by similarity
Member: Medium-chain specific acyl-CoA dehydrogenase, mitochondrial, gene ACADM, UniProt Q8HXY8, EC 1.3.8.7
  a medium-chain 2,3-saturated fatty acyl-CoA + oxidized [electron-transfer flavoprotein] + H(+) => a medium-chain (2E)-enoyl-CoA + reduced [electron-transfer flavoprotein] [RHEA:14477]
  pentanoyl-CoA + oxidized [electron-transfer flavoprotein] + H(+) => (2E)-pentenoyl-CoA + reduced [electron-transfer flavoprotein] [RHEA:43456]
  hexanoyl-CoA + oxidized [electron-transfer flavoprotein] + H(+) => (2E)-hexenoyl-CoA + reduced [electron-transfer flavoprotein] [RHEA:43464]
  octanoyl-CoA + oxidized [electron-transfer flavoprotein] + H(+) => (2E)-octenoyl-CoA + reduced [electron-transfer flavoprotein] [RHEA:48180]
  decanoyl-CoA + oxidized [electron-transfer flavoprotein] + H(+) => (2E)-decenoyl-CoA + reduced [electron-transfer flavoprotein] [RHEA:48176]
  dodecanoyl-CoA + oxidized [electron-transfer flavoprotein] + H(+) => (2E)-dodecenoyl-CoA + reduced [electron-transfer flavoprotein] [RHEA:47296]
  tetradecanoyl-CoA + oxidized [electron-transfer flavoprotein] + H(+) => (2E)-tetradecenoyl-CoA + reduced [electron-transfer flavoprotein] [RHEA:47316]
  oxidized [electron-transfer flavoprotein] + hexadecanoyl-CoA + H(+) => (2E)-hexadecenoyl-CoA + reduced [electron-transfer flavoprotein] [RHEA:43448]
  Cofactors: FAD
  Location: Mitochondrion matrix
  Evidence for the pathway: by similarity
Member: Very long-chain specific acyl-CoA dehydrogenase, mitochondrial, gene ACADVL, UniProt Q8HXY7, EC 1.3.8.9, 1.3.8.8
  a long-chain 2,3-saturated fatty acyl-CoA + oxidized [electron-transfer flavoprotein] + H(+) => a long-chain (2E)-enoyl-CoA + reduced [electron-transfer flavoprotein] [RHEA:17721]
  a very-long-chain 2,3-saturated fatty acyl-CoA + oxidized [electron-transfer flavoprotein] + H(+) => a very-long-chain (2E)-enoyl-CoA + reduced [electron-transfer flavoprotein] [RHEA:19181]
  tetracosanoyl-CoA + oxidized [electron-transfer flavoprotein] + H(+) => (2E)-tetracosenoyl-CoA + reduced [electron-transfer flavoprotein] [RHEA:47232]
  docosanoyl-CoA + oxidized [electron-transfer flavoprotein] + H(+) => (2E)-docosenoyl-CoA + reduced [electron-transfer flavoprotein] [RHEA:47228]
  eicosanoyl-CoA + oxidized [electron-transfer flavoprotein] + H(+) => (2E)-eicosenoyl-CoA + reduced [electron-transfer flavoprotein] [RHEA:47236]
  octadecanoyl-CoA + oxidized [electron-transfer flavoprotein] + H(+) => (2E)-octadecenoyl-CoA + reduced [electron-transfer flavoprotein] [RHEA:47240]
  oxidized [electron-transfer flavoprotein] + hexadecanoyl-CoA + H(+) => (2E)-hexadecenoyl-CoA + reduced [electron-transfer flavoprotein] [RHEA:43448]
  tetradecanoyl-CoA + oxidized [electron-transfer flavoprotein] + H(+) => (2E)-tetradecenoyl-CoA + reduced [electron-transfer flavoprotein] [RHEA:47316]
  dodecanoyl-CoA + oxidized [electron-transfer flavoprotein] + H(+) => (2E)-dodecenoyl-CoA + reduced [electron-transfer flavoprotein] [RHEA:47296]
  (13Z)-docosenoyl-CoA + oxidized [electron-transfer flavoprotein] + H(+) => (2E,13Z)-docosadienoyl-CoA + reduced [electron-transfer flavoprotein] [RHEA:83051]
  (11Z)-eicosenoyl-CoA + oxidized [electron-transfer flavoprotein] + H(+) => (2E,11Z)-eicosadienoyl-CoA + reduced [electron-transfer flavoprotein] [RHEA:83055]
  oxidized [electron-transfer flavoprotein] + (9Z)-octadecenoyl-CoA + H(+) => (2E,9Z)-octadecadienoyl-CoA + reduced [electron-transfer flavoprotein] [RHEA:47300]
  (7Z)-hexadecenoyl-CoA + oxidized [electron-transfer flavoprotein] + H(+) => (2E,7Z)-hexadecadienoyl-CoA + reduced [electron-transfer flavoprotein] [RHEA:47432]
  (5Z)-tetradecenoyl-CoA + oxidized [electron-transfer flavoprotein] + H(+) => (2E,5Z)-tetradecadienoyl-CoA + reduced [electron-transfer flavoprotein] [RHEA:47448]
  (11Z)-octadecenoyl-CoA + oxidized [electron-transfer flavoprotein] + H(+) => (2E,11Z)-octadecadienoyl-CoA + reduced [electron-transfer flavoprotein] [RHEA:83023]
  (9Z)-hexadecenoyl-CoA + oxidized [electron-transfer flavoprotein] + H(+) => (2E,9Z)-hexadecadienoyl-CoA + reduced [electron-transfer flavoprotein] [RHEA:47304]
  (7Z)-tetradecenoyl-CoA + oxidized [electron-transfer flavoprotein] + H(+) => (2E,7Z)-tetradecadienoyl-CoA + reduced [electron-transfer flavoprotein] [RHEA:82939]
  (5Z)-dodecenoyl-CoA + oxidized [electron-transfer flavoprotein] + H(+) => (2E,5Z)-dodecadienoyl-CoA + reduced [electron-transfer flavoprotein] [RHEA:82951]
  (6Z)-hexadecenoyl-CoA + oxidized [electron-transfer flavoprotein] + H(+) => (2E,6Z)-hexadecadienoyl-CoA + reduced [electron-transfer flavoprotein] [RHEA:83155]
  (4Z)-tetradecenoyl-CoA + oxidized [electron-transfer flavoprotein] + H(+) => (2E,4Z)-tetradecadienoyl-CoA + reduced [electron-transfer flavoprotein] [RHEA:83159]
  (6Z)-octadecenoyl-CoA + oxidized [electron-transfer flavoprotein] + H(+) => (2E,6Z)-octadecadienoyl-CoA + reduced [electron-transfer flavoprotein] [RHEA:83207]
  (4Z)-hexadecenoyl-CoA + oxidized [electron-transfer flavoprotein] + H(+) => (2E,4Z)-hexadecadienoyl-CoA + reduced [electron-transfer flavoprotein] [RHEA:83223]
  (11Z)-docosenoyl-CoA(4-) + oxidized [electron-transfer flavoprotein] + H(+) => (2E,11Z)-docosadienoyl-CoA + reduced [electron-transfer flavoprotein] [RHEA:83291]
  (9Z)-eicosenoyl-CoA + oxidized [electron-transfer flavoprotein] + H(+) => (2E,9Z)-eicosadienoyl-CoA + reduced [electron-transfer flavoprotein] [RHEA:83335]
  (7Z)-octadecenoyl-CoA + oxidized [electron-transfer flavoprotein] + H(+) => (2E,7Z)-octadecadienoyl-CoA + reduced [electron-transfer flavoprotein] [RHEA:83371]
  (5Z)-hexadecenoyl-CoA + oxidized [electron-transfer flavoprotein] + H(+) => (2E,5Z)-hexadecadienoyl-CoA + reduced [electron-transfer flavoprotein] [RHEA:83387]
  (9Z,12Z)-octadecadienoyl-CoA + oxidized [electron-transfer flavoprotein] + H(+) => (2E,9Z,12Z)-octadecatrienoyl-CoA + reduced [electron-transfer flavoprotein] [RHEA:48188]
  (7Z,10Z)-hexadecadienoyl-CoA + oxidized [electron-transfer flavoprotein] + H(+) => (2E,7Z,10Z)-hexadecatrienoyl-CoA + reduced [electron-transfer flavoprotein] [RHEA:84463]
  (5Z,8Z)-tetradecadienoyl-CoA + oxidized [electron-transfer flavoprotein] + H(+) => (2E,5Z,8Z)-tetradecatrienoyl-CoA + reduced [electron-transfer flavoprotein] [RHEA:84467]
  (6Z)-dodecenoyl-CoA + oxidized [electron-transfer flavoprotein] + H(+) => (2E,6Z)-dodecadienoyl-CoA + reduced [electron-transfer flavoprotein] [RHEA:84471]
  (4Z)-decenoyl-CoA(4-) + oxidized [electron-transfer flavoprotein] + H(+) => (2E,4Z)-decadienoyl-CoA + reduced [electron-transfer flavoprotein] [RHEA:84475]
  (9Z,12Z,15Z)-octadecatrienoyl-CoA + oxidized [electron-transfer flavoprotein] + H(+) => (2E,9Z,12Z,15Z)-octadecatetraenoyl-CoA + reduced [electron-transfer flavoprotein] [RHEA:84595]
  (7Z,10Z,13Z)-hexadecatrienoyl-CoA + oxidized [electron-transfer flavoprotein] + H(+) => (2E,7Z,10Z,13Z)-hexadecatetraenoyl-CoA + reduced [electron-transfer flavoprotein] [RHEA:84599]
  (5Z,8Z,11Z)-tetradecatrienoyl-CoA + oxidized [electron-transfer flavoprotein] + H(+) => (2E,5Z,8Z,11Z)-tetradecatetraenoyl-CoA + reduced [electron-transfer flavoprotein] [RHEA:84603]
  (6Z,9Z)-dodecadienoyl-CoA + oxidized [electron-transfer flavoprotein] + H(+) => (2E,6Z,9Z)-dodecatrienoyl-CoA + reduced [electron-transfer flavoprotein] [RHEA:84607]
  (4Z,7Z)-decadienoyl-CoA + oxidized [electron-transfer flavoprotein] + H(+) => (2E,4Z,7Z)-decatrienoyl-CoA + reduced [electron-transfer flavoprotein] [RHEA:84611]
  (6Z,9Z,12Z)-octadecatrienoyl-CoA + oxidized [electron-transfer flavoprotein] + H(+) => (2E,6Z,9Z,12Z)-octadecatetraenoyl-CoA + reduced [electron-transfer flavoprotein] [RHEA:84619]
  (4Z,7Z,10Z)-hexadecatrienoyl-CoA + oxidized [electron-transfer flavoprotein] + H(+) => (2E,4Z,7Z,10Z)-hexadecatetraenoyl-CoA + reduced [electron-transfer flavoprotein] [RHEA:84623]
  (6Z,9Z,12Z,15Z)-octadecatetraenoyl-CoA + oxidized [electron-transfer flavoprotein] + H(+) => (2E,6Z,9Z,12Z,15Z)-octadecapentaenoyl-CoA + reduced [electron-transfer flavoprotein] [RHEA:85107]
  (4Z,7Z,10Z,13Z)-hexadecatetraenoyl-CoA + oxidized [electron-transfer flavoprotein] + H(+) => (2E,4Z,7Z,10Z,13Z)-hexadecapentaenoyl-CoA + reduced [electron-transfer flavoprotein] [RHEA:85123]
  Cofactors: FAD
  Location: Mitochondrion inner membrane; Peripheral membrane protein
  Function: Catalyzes the first of the four reactions of the mitochondrial fatty acid beta-oxidation (FAO) pathway, which consists in the proR-proR stereospecific alpha, beta-dehydrogenation of fatty acyl-CoA thioesters using the electron transfer flavoprotein (ETF) as their physiologic electron acceptor, resulting in the formation of trans-2-enoyl-CoA ((2E)-enoyl-CoA). The mitochondrial FAO pathway is the major energy-producing process in tissues and is performed through cycles of four consecutive reactions. Each FAO cycle shortens the fatty acyl-CoA by two carbons, yielding one acetyl-CoA (for the citric acid cycle), one FADH(2), and one NADH (which donate electrons to the respiratory chain for ATP production). Among the different mitochondrial acyl-CoA dehydrogenases, very long-chain specific acyl-CoA dehydrogenase acts specifically on fatty acyl-CoAs with saturated 12 to 24 carbons long primary chains, but can also catalyze monounsaturated fatty acids such as oleate ((9Z)-octadecenoate), (9Z)-hexadecenoate, and others. In addition, based on its established catalytic mechanism, and combined genetic interaction or mutant phenotype evidence, it is predicted to act also on substrates that have not been tested experimentally but are metabolized by mitochondrial FAO, including long-chain unsaturated fatty acids such as linoleate (9Z,12Z-octadecadienoate), linolenate (9Z,12Z,15Z-octadecatrienoate), and others. Among the different mitochondrial acyl-CoA dehydrogenases, its FAO activity overlaps with that of ACAD9 and ACADL, but plays a primary role in tissues where it is the main long-chain ACAD expressed.
  Evidence for the pathway: by similarity

Pathway: mitochondrial fatty acid beta-oxidation (lipid metabolism) in Macaca fascicularis (Crab-eating macaque) (Cynomolgus monkey).
